Endoplasmic Reticulum Stress in Metabolic Liver Diseases and Hepatic Fibrosis
Endoplasmic Reticulum Stress in Metabolic Liver Diseases and Hepatic Fibrosis. Jessica L. Maiers, et al. Semin Liver Dis. 2019 May;39(2):235-248. PMC6530577, F3

The saturated free fatty acid palmitate, and other toxic lipids such as lysophosphatidylcholine (LPC) are known to activate the three UPR sensors. IRE1α, via phosphorylation and activation of the stress kinase c-Jun N-terminal kinase (JNK) targets the insulin receptor substrate 1 (IRS1) for inhibitory phosphorylation leading to insulin resistance. IRE1α-dependent RNA degradation (RIDD) negatively regulates hepatic steatosis via degradation of lipogenic mRNAs and regulatory microRNA. IRE1α s-nitrosylation inhibits its endoribonuclease activity with a resultant decrease in XBP1 splicing and an increase in microRNAs that are degraded via RIDD. The PERK pathway is implicated in the regulation of hepatic steatosis; CHOP mediates palmitate-induced hepatocyte apoptosis, though its in vivo role in NASH is less clear. ATF6α is activated in NASH; however, its contribution is not well defined. Lipid perturbation-induced UPR activation activates a subset of genes distinct from misfolded protein-induced UPR; however, the specific ATF4 and XBP1 induced lipotoxic target genes have not been defined. CHOP, CCAAT-enhancer-binding protein homologous protein; ER, endoplasmic reticulum; NASH, nonalcoholic steatohepatitis; PERK, protein kinase RNA-like endoplasmic reticulum kinase; UPR, unfolded protein response.

Candidate Homo sapiens genes, from OCR of the figure and alias matching: ATF4, IRS1, CES1, ANGPTL3
